A glycan

Properties:
  Mass: 938.8 (Cer)
  Composition: (Gal)1 (Glc)1 (Neu5Gc)2 (Cer)1

Classification:
  Lipids > SP  Sphingolipids > SP06 Acidic glycosphingolipids > SP0601 Gangliosides

This glycan is GD3-NeuGc-NeuGc.
KEGG glycan G00453
Also called: (Gal)1 (Glc)1 (Neu5Gc)2 (Cer)1

Comment:
  Same as: C06297

Cross-references:
  CCSD
  :
  503
  7584
  12523
  13663
  13999
  16077
  16616
  16628
  16681
  17095
  19300
  20657
  21073
  23119
  35940
  44495
  47931
  GlyTouCan:
  G84891DZ
  JCGGDB:
  JCGG-STR008777
  GlycoEpitope:
  EP0063
  EP0307
